A drug

[Properties]
* Formula: C18H34O2
* Exact mass: 282.2559
* Mol weight: 282.46

[Efficacy]
* Pharmaceutic aid (emulsifying)

This drug is Oleic acid (NF).
KEGG drug D02315

[Comment]
* Same as: C00712

[Cross-references]
* CAS: 112-80-1
* PubChem: 7849374
* PDB-CCD: OLA[PDBj]
* LigandBox: D02315
* NIKKAJI: J2.460K
